iYS1720: Exchange
Organism: Salmonella pan-reactome
1 reaction.

- 4-Aminobenzoate [cytosol] <-> 4-Aminobenzoate [extracellular space]. 4 Aminobenzoate mitochondrial transport via diffusion, no gene assigned. MetaNetX MNXR94995.